Organism: not recorded

Reactions catalysed:
L-Arabitol + NAD <=> L-Arabinose + NADH + Hydrogen Ion

Enzyme or complex: Aldose reductase (Uncharacterized protein, ispd, UniProt A0A1L8FVX9)